# NADH:phylloquinone oxidoreductase
KEGG reaction R03816

## Equation
Phylloquinone + NADH + H+ <=> Phylloquinol + NAD+

## Compounds
  NAD+ (C00003, C21H28N7O14P2)
  NADH (C00004, C21H29N7O14P2)
  H+ (C00080, H)
  Phylloquinone (C02059, C31H46O2)
  Phylloquinol (C03313, C31H48O2)

## Substrate-product pairs
  NAD+ / NADH (RC00001)
  Phylloquinone / Phylloquinol (RC00819)

## Pathways
  Ubiquinone and other terpenoid-quinone biosynthesis (map00130)
  Metabolic pathways (map01100)
  Biosynthesis of secondary metabolites (map01110)
  Biosynthesis of cofactors (map01240)

## Enzymes
  1.6.99.3 Deleted entry (EC 1.6.5.2)

## Orthologs
  NAD(P)H dehydrogenase (quinone) (NQO1, K00355): human NQO1
  NAD(P)H dehydrogenase (quinone) (wrbA, K03809): budding yeast RFS1, YCP4, PST2; Arabidopsis AT4G27270, AT4G36750, FQR1, AT5G58800; E. coli wrbA
  NAD(P)H dehydrogenase (quinone) (qorB, K19267): E. coli qorB

## Cross-references
  RHEA: 74078
